MAPK14: pathway-derived functional interactions
Reactome functional interaction network. Organism: Homo sapiens.

MAPK14 acts on [activation, catalysis, same complex, same reaction, shared input] MAPKAPK2.
MAPK14 acts on [activation, catalysis, same complex, shared input] MEF2A, MEF2C.
MAPK14 acts on [activation, catalysis] ATF2, DDIT3, MAX, MYC, PLA2G4A, PPARGC1A, RPS6KA5, TP53, TP73, USF1.
MAPK14 acts on [activation, predicted] MEF2D, SP1.
MAPK14 acts on [activation, same complex] MAPKAPK5.
MAPK14 acts on [activation] AR, ARRB2, ATF6, CDC25B, CEBPA, CEBPB, CREB1, CREBBP, EIF4E, ELK4, EP300, ESR1, ETV1, GDI1, HSPB1, JUN, KAT2B, KRT19, KRT8, LSP1, MEF2B, MITF, NCOA3, NFATC2, NFKBIA, NR3C1, RARA, RARB, RARG, RELA, RPS6KA4, SLC9A1, SRF, STAT1, STAT3, STAT4, TH, TSC2, YWHAZ.
MAPK14 acts on [catalysis, same complex, shared input] MAPKAPK3, MKNK1, TCF3.
MAPK14 acts on [catalysis] ADAM17, BMI1, CBX2, CBX4, CBX6, CBX8, H3-3A, H3C1, H3C15, H4C1, KHSRP, MKNK2, NCF1, NCF2, NCF4, PHC1, PHC2, PHC3, RING1, RNF2, SCMH1, TP63.
MAPK14 acts on and is acted on by [activation, expression control] NFKB1.
MAPK14 acts on and is inhibited (-) by [activation, inhibition] PPP1R13L.
MAPK14 inhibits (-) [inhibition, same complex, shared input] TAB1.
MAPK14 inhibits (-) [inhibition] EEF2K, MAP3K7, TAB2.
MAPK14 inhibits (-) and is acted on by [activation, inhibition] TRAF6.
MAPK14 is acted on by [activation, catalysis, same complex, shared input] CDC42.
MAPK14 is acted on by [activation, catalysis, same reaction] MAP2K6.
MAPK14 is acted on by [activation, catalysis] FGR, FYN, GNA11, GNA14, GNA15, GNAQ, MAP2K3, MAP2K4, PAK2, SRC.
MAPK14 is acted on by [activation, predicted] DUSP2.
MAPK14 is acted on by [activation, same reaction] IL2, IL2RA, IL2RB, IL2RG.
MAPK14 is acted on by [activation] ANGPT1, ANGPT2, BLK, CCM2, CD40, CD40LG, DUSP4, DUSP6, DUSP8, EDN1, EDNRB, EPO, EPOR, GNAI1, GNAI2, GNAI3, GNAO1, GNAZ, GNB1, GNG2, HCK, IL4, IL4R, JAK1, JAK3, LCK, LYN, MAP2K1, MAP2K7, MAP3K1, MAP3K12, MAP3K3, PAK1, PAK3, PLCB1, PLCB2, PLCB3, RAC1, RALA, RALB, RIPK1, S1PR2, SHC1, SYK, TEK, TRAF2, YES1.
MAPK14 is acted on by [catalysis] KDR, NCK1, NCK2, VEGFA.
MAPK14 is acted on by [expression control] BRCA1, CTCF, ETS1, RAD21, ZBTB33.
MAPK14 is functionally linked, without direction, to [catalysis, inhibition, same complex, shared input] DUSP10.
MAPK14 is functionally linked, without direction, to [same complex, shared input] ABL1, BNIP2, BOC, CDH15, CDH2, CDON, CTNNA1, CTNNA2, CTNNB1, DUSP1, DUSP16, HBP1, NFATC1, PRKG1, SPAG9.
MAPK14 is functionally linked, without direction, to [same reaction] CCNA2, CCNH, CDK2, CDK7, CSNK1A1, GSK3B, IL12A, IL12B, IL12RB1, IL12RB2, JAK2, MAPK11, MAPK8, MAPK9, MNAT1, PRKACA, RB1, RPS6KA1, TYK2.